MNXR202772: reaction in the MetaNetX namespace

Reaction: a 5'-end 5'-phospho-2'-deoxyribonucleoside-DNA (MNXM1090612) + 2-deoxy-D-ribose 5-phosphate (MNXM732594) = a 5'-end 2'-deoxyribose-2'-deoxyribonucleotide-DNA (MNXM1563416) + H2O (WATER)
Not balanced or not checked.
Compounds:
- a 5'-end 5'-phospho-2'-deoxyribonucleoside-DNA (MNXM1090612; rheaG:13180)
- 2-deoxy-D-ribose 5-phosphate (MNXM732594; chebi:62877), C5H9O7P, charge -2, SMILES O=P([O-])([O-])OC[C@H]1OC(O)C[C@@H]1O
- a 5'-end 2'-deoxyribose-2'-deoxyribonucleotide-DNA (MNXM1563416; rheaG:18657)
- H2O (WATER; mnx:WATER), H2O, charge 0, SMILES [H]O[H]

The same reaction in each source database:
- Rhea 77919: a 5'-end 2'-deoxyribose-2'-deoxyribonucleotide-DNA + H2O = a 5'-end 5'-phospho-2'-deoxyribonucleoside-DNA + 2-deoxy-D-ribose 5-phosphate + H(+)
